Automatic matches of the figure's words to Homo sapiens gene names (unchecked): CTNNB1, TCF7L2, APC, FBXW7, USP28, CCND1

Caption: Model of regulation of transcription factor 7‐like 2 (TCF7L2) function through ubiquitination. APC, adenomatous polyposis coli; DVL, Disheveled; Fz, frizzled; GSK3, glycogen synthase kinase‐3; LRP, lipoprotein receptor‐related; USP28, ubiquitin‐specific protease 28
Paper: Ubiquitin‐specific protease 28 deubiquitinates TCF7L2 to govern the action of the Wnt signaling pathway in hepatic carcinoma. Xiao Sun, et al. Cancer Sci. 2022 Oct;113(10):3463-3475. PMC9530868, F7
Pathway figure: Ubiquitin‐specific protease 28 deubiquitinates TCF7L2 to govern the action of the Wnt signaling pathway in hepatic carcinoma
